ATP10D-CDC50A P4-ATPase complex
Type: complex
Organism: Homo sapiens
Identifier: SIGNOR-C679
Members: TMEM30A, ATP10D

Curated causal relations that act on it:
1. ATP10D (Phospholipid-transporting ATPase VD) is a component of ATP10D-CDC50A P4-ATPase complex (complex).
  Evidence (PMID 30509129; Homo sapiens): P4-ATPases, a subfamily of the P-type ATPase super-family, are conserved in all eukaryotes (Table 1) (33, 34). P4-ATPases form heteromeric complexes with members of the CDC50 protein family. CDC50 proteins are reminiscent of the β-subunit of oligomeric P2C-ATPases such as Na+/K+ and H+/K+ pumps, another subfamily of the P-type ATPase superfamily (Fig. 1) (18, 35–38). Most human P4-ATPases form heterodimers with CDC50 proteins, which contain 2 transmembrane (TM) segments and a glycosylated exoplasmic domain (Fig. 1) (25, 29, 37, 39–41). Mammalian CDC50A and CDC50B seem to be expressed in many tissues, whereas CDC50C is specifically expressed in spermatocytes and spermatids
2. TMEM30A (Cell cycle control protein 50A) is a component of ATP10D-CDC50A P4-ATPase complex (complex).
  Evidence (PMID 30509129; Homo sapiens): P4-ATPases, a subfamily of the P-type ATPase super-family, are conserved in all eukaryotes (Table 1) (33, 34). P4-ATPases form heteromeric complexes with members of the CDC50 protein family. CDC50 proteins are reminiscent of the β-subunit of oligomeric P2C-ATPases such as Na+/K+ and H+/K+ pumps, another subfamily of the P-type ATPase superfamily (Fig. 1) (18, 35–38). Most human P4-ATPases form heterodimers with CDC50 proteins, which contain 2 transmembrane (TM) segments and a glycosylated exoplasmic domain (Fig. 1) (25, 29, 37, 39–41). Mammalian CDC50A and CDC50B seem to be expressed in many tissues, whereas CDC50C is specifically expressed in spermatocytes and spermatids